MNXR177616: beta-h-fructosidase

Reaction: beta-D-fructose = H2O
Not balanced or not checked.
Compounds:
- beta-D-fructose (MNXM1364098; chebi:28645), C6H12O6, charge 0, SMILES OC[C@H]1O[C@](O)(CO)[C@@H](O)[C@@H]1O
- H2O (WATER; mnx:WATER), H2O, charge 0, SMILES [H]O[H]
EC numbers: 3.2.1.153 (fructan beta-(2,1)-fructosidase); 3.2.1.26 (beta-fructofuranosidase); 3.2.1.80 (fructan beta-fructosidase)

The same reaction in each source database:
- ModelSEED rxn25960 (beta-h-fructosidase; RXN-9985.c; acid invertase; alkaline invertase; beta-D-fructofuranoside fructohydrolase; beta-fructofuranosidase; beta-fructosidase; fructosylinvertase; glucosucrase; invertase; invertin; maxinvert L 1000; saccharase; sucrase): H2O = beta-D-Fructose
- ModelSEED rxn28538 (RXN-9985.w; acid invertase; alkaline invertase; beta-D-fructofuranoside fructohydrolase; beta-fructofuranosidase; beta-fructosidase; beta-h-fructosidase; fructosylinvertase; glucosucrase; invertase; invertin; maxinvert L 1000; saccharase; sucrase): H2O = beta-D-Fructose
- ModelSEED rxn38511 (RXN-9985.e; acid invertase; alkaline invertase; beta-D-fructofuranoside fructohydrolase; beta-fructofuranosidase; beta-fructosidase; beta-h-fructosidase; fructosylinvertase; glucosucrase; invertase; invertin; maxinvert L 1000; saccharase; sucrase): H2O = beta-D-Fructose
